LRRC17 (Homo sapiens): relations recorded in Comparative Toxicogenomics Database
Pathway Commons computed the links between genes from records about chemicals. Many just mean that two genes share a chemical or a treatment in the cited papers.

LRRC17 has its expression controlled by NOG [PMID 27188386]; TGFB1 [PMID 30165855].
LRRC17 is affected by 1,1,1-Trichloro-2-(o-chlorophenyl)-2-(p-chlorophenyl)ethane [PMID 18204070]; 1-nitropyrene [PMID 19041380]; 17beta-estradiol [PMID 20660070, 23019147, 30165855]; 2-methylcholine [PMID 21179406]; 4,4'-sulfonyldiphenol [PMID 25912373]; 8-Br-cAMP [PMID 22079614]; N(alpha)-methyl-L-tryptophan [PMID 22595364, 31054353]; all-trans-retinoic acid [PMID 20488242, 23724009]; belinostat [PMID 26272509]; benzo[a]pyrene [PMID 27901495, 32234424]; boron nitride [PMID 30644070]; dorsomorphin [PMID 27188386]; entinostat [PMID 26272509, 27188386]; iron dichloride [PMID 35984750]; ketoconazole [PMID 36621641]; lead(0) [PMID 19921347]; methotrexate [PMID 24449571]; methylmercury chloride [PMID 28001369, 34089799]; nickel atom [PMID 24768652, 25583101]; panobinostat [PMID 26272509, 27188386]; phenethyl isothiocyanate [PMID 26678675]; progesterone [PMID 20660070, 21795739, 23012394, 23018184]; quercetin [PMID 21632981]; silicon dioxide [PMID 22300531]; sodium arsenite [PMID 22714537, 29361514, 34032870].
LRRC17 is affected by temozolomide [PMID 31758290]; tert-butyl hydroperoxide [PMID 15336504]; trichostatin A [PMID 24935251, 26272509, 27188386]; triclosan [PMID 30510588]; valproic acid [PMID 23179753, 24383497, 24896083, 25979313, 26272509, 27188386 and 2 more].